Data on one enzyme class from the literature (BRENDA)

Natural substrates and products:
- 3-geranyl-3-[(Z)-2-isocyanoethenyl]-1H-indole -> hapalindole H; Fischerella ambigua, Fischerella ambigua UTEX 1903 [Li 2017]

Function:
- physiological function (enzyme is involved in ring formation and stereochemical control in the biosynthesis of hapalindoles. Hapalindole H is assembled by a heterodimeric combination of FamC2 and FamC3); Fischerella ambigua [Li 2017]

pH optimum:
- 7.8 (assay at); Fischerella ambigua [Li 2017]

Temperature optimum:
- 37 °C (assay at); Fischerella ambigua [Li 2017]

Cloning:
- expression in Escherichia coli; Fischerella ambigua [Li 2017]

Enzyme: EC 5.5.1.31: hapalindole H synthase.
MetaCyc pathways: hapalindole H biosynthesis
Protein:
- ambU3 (V5TD11), A0A076N8Z0 (V5TD11 i.e. subunit FamC2, A0A076N8Z0 i.e. subunit FamC3); Fischerella ambigua, Fischerella ambigua UTEX 1903 [Li 2017]
Names used:
- ambU2; Fischerella ambigua [Li 2017]
- famC3; Fischerella ambigua [Li 2017]

References:
[Li 2017] Li, S.; Lowell, A.; Newmister, S.; Yu, F.; Williams, R.; Sherman, D. Decoding cyclase-dependent assembly of hapalindole and fischerindole alkaloids (2017), Nat. Chem. Biol., 13, 467-469 .